Antifungal innate immune response in the hypodermis via transforming growth factor beta receptor signaling pathway (C. elegans)
GO-CAM causal activity model. Organism: Caenorhabditis elegans.

Activities:
1. BMP receptor binding, enabled by dbl-1 [biological aspect of ancestor, sequence similarity: GO_REF:0000033, PMID 9847238]
   part of: defense response to fungus [PMID 19198592]
   directly positively regulates (+) step 3 (sma-6 transmembrane receptor protein serine/threonine kinase activity) [mutant phenotype: PMID 9847239]; step 2 (daf-4 transmembrane receptor protein serine/threonine kinase activity) [direct assay, mutant phenotype: PMID 8413626, PMID 9847239]
2. transmembrane receptor protein serine/threonine kinase activity, enabled by daf-4 [sequence similarity: PMID 8413626]
   input: dbl-1 [PMID 8413626]
   part of: defense response to fungus [PMID 19198592]
   is causally upstream of, positive effect (+) step 4 (sma-3 DNA-binding transcription factor activity, RNA polymerase II-specific) [mutant phenotype: PMID 10864461, PMID 8570636]
3. transmembrane receptor protein serine/threonine kinase activity, enabled by sma-6 [evidence: GO_REF:0000002]
   input: dbl-1 [PMID 9847239]
   part of: defense response to fungus [PMID 19198592]
   is causally upstream of, positive effect (+) step 4 (sma-3 DNA-binding transcription factor activity, RNA polymerase II-specific) [mutant phenotype: PMID 10864461, PMID 9847239]
4. DNA-binding transcription factor activity, RNA polymerase II-specific, enabled by sma-3 [evidence: GO_REF:0000002]
   input: cnc-2 [PMID 19198592]
   part of: positive regulation of transcription by RNA polymerase II (part of defense response to fungus) [PMID 19198592]
   indirectly positively regulates (+) step 5 (cnc-2 activity) [mutant phenotype: PMID 38381557]
5. activity of cnc-2 [no data found: GO_REF:0000015]
   part of: defense response to fungus [PMID 19198592]

Gene products: cnc-2, daf-4, dbl-1, sma-3, sma-6